Pathway: L-homocysteine biosynthesis
Organism: Catharanthus roseus (Madagascar periwinkle) (Vinca rosea)

Class: Amino-acid biosynthesis

Sub-pathway: L-homocysteine from S-adenosyl-L-homocysteine
Step 1 of 1: Adenosylhomocysteinase, gene SAHH, UniProt P35007, EC 3.13.2.1
  S-adenosyl-L-homocysteine + H2O = L-homocysteine + adenosine [RHEA:21708]
  Cofactors: NAD(+)
